Organism: Saccharomyces cerevisiae S288C
Source: Saccharomyces Genome Database

Targets (10):
- RDN25-1, 25S ribosomal RNA: microarray RNA expression level
- GCV1 (YDR019C), glycine decarboxylase subunit T: microarray RNA expression level
- YLR162W, uncharacterized protein: microarray RNA expression level
- RRT15 (YLR162W-A), Rrt15p: microarray RNA expression level
- PML39 (YML107C), Pml39p: microarray RNA expression level
- YMR085W, uncharacterized protein: microarray RNA expression level
- PCL1 (YNL289W), Pcl1p: microarray RNA expression level
- HPF1 (YOL155C), mannoprotein: microarray RNA expression level
- AMF1 (YOR378W), Amf1p: microarray RNA expression level
- YOR379C: microarray RNA expression level

Regulator: RDR1
Regulator gene: YOR380W, Rdr1p
